BHLHE40 (basic helix-loop-helix family member e40)
Homo sapiens, PhosphoSitePlus regulatory sites

Protein type: Nucleolus; Transcription regulation
UniProt: O14503

Modified sites with a known effect (3):
- K159 sumoylation: EVLQYLAkHENTRDL | domain Hairy_orange | function: protein stabilization; intracellular localization | process: transcription, inhibited | PMID 21829689; 27626674
- S243 phosphorylation: GSDTDTDsGYGGESE | function: protein degradation | process: cell cycle regulation | PMID 25202122
- K279 sumoylation: GERIGAIkQESEEPP | function: protein stabilization; intracellular localization | process: transcription, inhibited | PMID 21829689; 27626674
